# CBLN1
Organism: Homo sapiens
Protein name: Cerebellin-1

Ligands in cell-cell communication lists:
1. NRXN1 (Neurexin-1): listed by ConnectomeDB2025; inferred from the human pair; PMID 20537373